Pathway: ADP-L-glycero-beta-D-manno-heptose biosynthesis
Organism: Hamiltonella defensa subsp. Acyrthosiphon pisum (strain 5AT)

Class: Nucleotide-sugar biosynthesis

Sub-pathway: ADP-L-glycero-beta-D-manno-heptose from D-glycero-beta-D-manno-heptose 7-phosphate
Step 4 of 4: ADP-L-glycero-D-manno-heptose-6-epimerase, gene hldD (HDEF_0048), UniProt C4K8I6, EC 5.1.3.20
  ADP-D-glycero-beta-D-manno-heptose = ADP-L-glycero-beta-D-manno-heptose [RHEA:17577]
  Cofactors: NADP(+)
  Evidence for the pathway: by sequence model
